# HOOK1-SHP2 complex

Organism: Homo sapiens
Source: CORUM
Cell line: HEK293T cells
Purification: coimmunoprecipitation
Reference: PMID 25331952

SHP2-Hook1 complex may play an important role in tumor metastases by regulating epithelial-mesenchymal transition in cancer cells.

Subunits (2):
- PTPN11 (protein tyrosine phosphatase non-receptor type 11): Tyrosine-protein phosphatase non-receptor type 11
- HOOK1 (hook microtubule tethering protein 1): Protein Hook homolog 1

Synonyms: SHP2-HOOK1 complex
Functions: negative regulation of epithelial to mesenchymal transition
